Haecon_GEMv05: Nicotinate and nicotinamide metabolism
Organism: Haemonchus contortus
24 reactions and 18 genes.

reaction | equation | compartment | EC | gene rule | PMID
Isocitrate:NADP+ oxidoreductase (decarboxylating) | isocitrate + NADP+ <-> AKG + CO2 + NADPH | peroxisome | 1.1.1.42 | V3C99_008366 | 15173171, 10521434
NADH:ferricytochrome-b5 oxidoreductase | 2 ferricytochrome B5 + NADH <-> 2 ferrocytochrome B5 + H+ + NAD+ | cytosol | 1.6.2.2 | V3C99_003640 or V3C99_016650 | 2500149, 6841358, 7294831, 8143727
3-Hydroxyanthranilate:oxygen 3,4-oxidoreductase (decyclizing) | 3-hydroxyanthranilate + O2 -> 2-amino-3-carboxymuconate semialdehyde + H+ | cytosol | 1.13.11.6 | V3C99_013905 | 12007609
nicotinamide-D-ribonucleotide amidohydrolase | H2O + nicotinamide D-ribonucleotide -> H+ + NH3 + nicotinate ribonucleotide | cytosol | 3.5.1.42 | - | 7021549
nicotinate D-ribonucleotide phosphohydrolase | H2O + nicotinate ribonucleotide -> nicotinate D-ribonucleoside + Pi | cytosol | 3.1.3.5 | V3C99_005535 or V3C99_017395 | 11690631, 17405878, 6284244, 7999131
Nicotinate D-ribonucleoside:orthophosphate ribosyltransferase | nicotinate D-ribonucleoside + Pi -> H+ + nicotinate + ribose-1-phosphate | cytosol | 2.4.2.1 | V3C99_008499 | 2301, 37803
5-phospho-alpha-D-ribose 1-diphosphate:nicotinate ligase (ADP, diphosphate-forming) | H+ + nicotinate + PRPP -> nicotinate ribonucleotide + PPi | cytosol | 2.4.2.11 | V3C99_008956 | 17604275
ATP:nicotinamide-nucleotide adenylyltransferase | ATP + H+ + nicotinate ribonucleotide -> deamido-NAD + PPi | cytosol | 2.7.7.1, 2.7.7.18 | V3C99_004953 | -
Deamino-NAD+ nucleotidohydrolase | deamido-NAD + H2O -> AMP + 2 H+ + nicotinate ribonucleotide | cytosol | 3.6.1.22, 3.6.1.9 | V3C99_000727 | 11579996, 11946484
Deamido-NAD+:L-glutamine amido-ligase (AMP-forming) | ATP + deamido-NAD + glutamine + H2O -> AMP + glutamate + H+ + NAD+ + PPi | cytosol | 6.3.5.1 | V3C99_007681 | 11947665, 12547821, 2107886
deamido-NAD+:ammonia ligase (AMP-forming) | ATP + deamido-NAD + NH3 -> AMP + NAD+ + PPi | cytosol | 6.3.5.1 | V3C99_007681 | -
MAR08791 | H+ + nicotinamide + ribose-1-phosphate <-> nicotinamide ribonucleoside + Pi | cytosol | 2.4.2.1 | V3C99_008499 | -
MAR04264 | H2O + nicotinamide D-ribonucleotide -> nicotinamide ribonucleoside + Pi | cytosol | 3.1.3.5 | V3C99_005535 or V3C99_017395 | -
MAR04267 | ATP + H+ + nicotinamide D-ribonucleotide -> NAD+ + PPi | mitochondria | 2.7.7.1 | V3C99_004953 | -
NADP+ 2'-phosphohydrolase | H2O + NADP+ -> NAD+ + Pi | cytosol | 3.1.3.2 | V3C99_006985 or V3C99_013194 or V3C99_014279 | -
ATP:nicotinamide-nucleotide adenylyltransferase | ATP + H+ + nicotinate ribonucleotide -> deamido-NAD + PPi | nucleus | 2.7.7.1 | V3C99_004953 | -
deamido-NAD+:ammonia ligase (AMP-forming) | ATP + deamido-NAD + NH3 -> AMP + NAD+ + PPi | nucleus | 6.3.5.1 | V3C99_007681 | -
NAD+:protein-L-arginine ADP-D-ribosyltransferase | [protein]-L-arginine + NAD+ -> [protein]-omega-N-(ADP-D-ribosyl)-L-arginine + H+ + nicotinamide | cytosol | 2.4.2.31 | V3C99_007420 | -
S-Adenosyl-L-methionine:nicotinamide N-methyltransferase | nicotinamide + SAM -> 1-methylnicotinamide + SAH | cytosol | 2.1.1.1 | V3C99_000078 or V3C99_002738 | -
NAD+:protein-L-arginine ADP-D-ribosyltransferase | [protein]-L-arginine + H2O + NAD+ -> [protein] + H+ + N(omega)-(ADP-D-ribosyl)-L-arginine + nicotinamide | cytosol | 2.4.2.31 | V3C99_007420 | -
MAR08790 | ATP + H+ + nicotinamide D-ribonucleotide -> NAD+ + PPi | nucleus | 2.7.7.1 | V3C99_004953 | -
Nicotinamide-Nucleotide Adenylyltransferase | ATP + H+ + nicotinamide D-ribonucleotide -> NAD+ + PPi | cytosol | 2.7.4.6 | V3C99_004953 | -
Nicotinate-Nucleotide Adenylyltransferase, Mitochondrial | ATP + H+ + nicotinate ribonucleotide -> PPi + deamido-NAD | mitochondria | 2.7.7.18 | V3C99_004953 | 12574164
ATP:NAD+ 2'-phosphotransferase | ATP + NAD+ -> ADP + H+ + NADP+ | cytosol | 2.7.1.23 | ENSG00000008130 | 11594753